MNXR193736: reaction in the MetaNetX namespace

Reaction: PMF (MNXM01) [side 1] + alpha-D-Qui3NAc-(1->3)-alpha-L-Rha-(1->4)-beta-D-Gal-(1->3)-alpha-D-GalNAc-PP-Und (MNXM1132630) [side 2] = PMF (MNXM01) [side 2] + alpha-D-Qui3NAc-(1->3)-alpha-L-Rha-(1->4)-beta-D-Gal-(1->3)-alpha-D-GalNAc-PP-Und (MNXM1132630) [side 1]
Mass and charge balanced. Transport between compartments.
Compounds:
- PMF (MNXM01; mnx:PMF), H, charge 1, SMILES [H+]
- alpha-D-Qui3NAc-(1->3)-alpha-L-Rha-(1->4)-beta-D-Gal-(1->3)-alpha-D-GalNAc-PP-Und (MNXM1132630; metacycM:CPD-23903), C83H136N2O25P2, charge -2, SMILES CC(=O)N[C@@H]1[C@@H](O)[C@@H](O[C@@H]2[C@@H](O)[C@H](C)O[C@@H](O[C@@H]3[C@H](O)[C@@H](O)[C@H](O[C@H]4[C@@H](O)[C@@H](CO)O[C@H](OP(=O)([O-])OP(=O)([O-])OC/C=C(/C)CC/C=C(/C)CC/C=C(/C)CC/C=C(/C)CC/C=C(/C)CC/C=C(/C)CC/C=C(/C)CC/C=C(/C)CC/C=C(\C)CC/C=C(\C)CCC=C(C)C)[C@@H]4NC(C)=O)O[C@@H]3CO)[C@@H]2O)O[C@H](C)[C@H]1O
EC numbers: 7.5.99.a

The same reaction in each source database:
- MetaCyc RXN-22208: alpha-D-Qui3NAc-(1->3)-alpha-L-Rha-(1->4)-beta-D-Gal-(1->3)-alpha-D-GalNAc-PP-Und [inside] + H+ [outside] => alpha-D-Qui3NAc-(1->3)-alpha-L-Rha-(1->4)-beta-D-Gal-(1->3)-alpha-D-GalNAc-PP-Und [outside] + H+ [inside]
